Target: receptor interacting serine/threonine kinase 1
Class: enzyme
Family: Receptor interacting protein kinase (RIPK) family
Genes: human RIPK1; mouse Ripk1; rat Ripk1

Ligands:
- Approved drug: ponatinib (inhibitor, inhibition; pIC50 7.9; human; PMID 25801024)
- 6E11 (inhibitor, inhibition, selective; pKd 6.4; human; PMID 29018243)
- GNE684 (inhibitor, inhibition; pKi 6.2; rat; PMID 31101885)
- GNE684 (inhibitor, inhibition; pKi 7.7; human; PMID 31101885)
- GNE684 (inhibitor, inhibition; pKi 6.7; mouse; PMID 31101885)
- GSK'547 (inhibitor, inhibition; pIC50 8.0; human)
- GSK2982772 (inhibitor, inhibition, selective; pIC50 9.0; human; PMID 28151659)
- GSK3145095 (inhibitor, inhibition; pIC50 8.2; human; PMID 31223438)
- GSK3145095 (inhibitor, inhibition; pIC50 9.3; human; PMID 31223438)
- GSK963 (inhibitor, inhibition, selective; pIC50 9.1; human; PMID 27551444)
- PN10 (inhibitor, inhibition; pIC50 7.1; human; PMID 25801024)
- RIPA-56 (inhibitor, inhibition, selective; pIC50 7.9; human; PMID 27992216)
- RIPK1 inhibitor 22b (inhibitor, inhibition; pKd 8.4; human; PMID 30480444)
- RIPK1 inhibitor 22b (inhibitor, inhibition; pIC50 8.0; human; PMID 30480444)
- RIPK3 inhibitor 18 (inhibitor, inhibition; pIC50 5.3; human)
- RIPK3 inhibitor 42 (inhibitor, inhibition; pKd 5.3; human; PMID 31095385)
- SIR1-365 (inhibitor, inhibition; pIC50 7.0; human)
- SZM594 (inhibitor, inhibition; pKd 7.0; human; PMID 30825190)
- SZM679 (inhibitor, inhibition; pKd 8.1; human; PMID 36288088)
- TAK-632 (inhibitor, inhibition; pKd 6.3; human; PMID 30825190)
- WJH-C19 (inhibitor, inhibition, selective; pIC50 8.2; human; PMID 41628914)
- compound 21 [PMID: 24900635] (inhibitor, inhibition; pIC50 8.9; human; PMID 24900635)
- compound 27 [PMID: 24900635] (inhibitor, inhibition; pIC50 7.9; human; PMID 24900635)
- eclitasertib (inhibitor, inhibition; pIC50 6.0-10.0; human)
- flizasertib (inhibitor, inhibition; pKi 7.2; human; PMID 41165210)
- flizasertib (inhibitor, inhibition; pKi 6.7; human)
- necrostatin-1 (inhibitor, inhibition; pIC50 6.3; human; PMID 18408713)
- necrostatin-1s (inhibitor, inhibition; pKd 7.4; human; PMID 9736715)
- ocadusertib (inhibitor, inhibition; pIC50 7.4; human)
- oditrasertib (inhibitor, inhibition; pIC50 7.0-10.0; human)